Organism: Mus musculus
Source: TRRUST v2
Content: regulatory links found by sentence-based text mining and checked by hand

Activated targets (1):
- Rdh2 (retinol dehydrogenase 2): PMID 8397452

Targets, direction not stated (2):
- Pitx2 (paired-like homeodomain transcription factor 2): PMID 20122913
- Jun (Jun proto-oncogene, AP-1 transcription factor subunit): PMID 1851295

Transcription factor: Rarb (retinoic acid receptor, beta)
